MNXR132917: beta-lactamase

Reaction: Dexamethasone-Cephem derivative + Methotrexate-thiol = Dexamethasone-Cephem-Methotrexate + H2O
Not balanced or not checked.
Compounds:
- Dexamethasone-Cephem derivative (MNXM167631; sabiorkM:20751)
- Methotrexate-thiol (MNXM168327; sabiorkM:20761)
- Dexamethasone-Cephem-Methotrexate (MNXM167632; sabiorkM:20752)
- H2O (WATER; mnx:WATER), H2O, charge 0, SMILES [H]O[H]
EC numbers: 3.5.2.6 (beta-lactamase)

The same reaction in each source database:
- SABIO-RK 6741: H2O + Dexamethasone-Cephem-Methotrexate = Dexamethasone-Cephem derivative + Methotrexate-thiol
